EC 3.1.1.4: phospholipase A2 (BRENDA) (part 15 of 22)
Reaction: phosphatidylcholine + H2O = 1-acylglycerophosphocholine + a carboxylate

Protein in Pseudomonas aeruginosa: studied in [Sato 2005, Sato 2004, Hurley 2006, Saliba 2005, Lee 2007]; PA103 [Phillips 2003]; exoU (O34208) [Zhang 2018]
Natural substrates and products in Pseudomonas aeruginosa: ExoU is a potent phospholipase virulence factor that is translocated into the cytosol by type III secretion system [Sato 2004]; Pseudomonas aeruginosa PLA2 is involved in induction of polymorphonuclear cell migration across lung epithelial barriers in hosts, e.g. A549 alveolar epithelial cells, mediated by epithelial production of the eicosanoid hepoxilin A3, HXA3, in response to Pseudomonas aeruginosa infection, HXA3 is a polymorphonuclear cell, PMN, chemoattractant metabolized from arachidonic acid, overview [Hurley 2006]; infection by ExoU-producing Pseudomonas aeruginosa induces a rapid release of arachidonic acid as well as a significant release of prostaglandins PGE2 and PGI2 from human endothelial cells of the HMEC-1 line, overview, ExoU may contribute to Pseudomonas aeruginosa pathogenesis by inducing an eicosanoid-mediated inflammatory response of host organisms, overview [Saliba 2005]; exoenzyme U, i.e. ExoU, a potent cytotoxin, is delivered via the type III secretion pathway directly into contacting host cells, once inside the mammalian cell, ExoU rapidly lyses the intoxicated cells via its phospholipase A2 activity, overview [Lee 2007]
Substrates and products in Pseudomonas aeruginosa: 1,2-dipalmitoyl-L-3-phosphatidylcholine + H2O -> 1-palmitoylphosphocholine + palmitate [Sato 2005]; 1-palmitoyl-2-linoleoyl-phosphatidylethanolamine + H2O -> 1-palmitoyl-sn-glycerophosphoethanolamine + linoleate [Sato 2005]; 1-palmitoyl-2-oleoyl-phosphatidylcholine + H2O -> 1-palmitoylphosphocholine + oleate [Sato 2005]
Cofactors in Pseudomonas aeruginosa: ExoU lacks detectable phospholipase or esterase activity in vitro, experiments in vivo demonstrate significant phospholipase activity, indicating that one or more host cell factors are required for activation of ExoU [Phillips 2003]
Activators (+) in Pseudomonas aeruginosa: infection of A549 cells with PAO1 resulted in a 13.6-fold increase in the amount of phosphorylated cPLA2 [Hurley 2006]; phosphatidylinositol 4,5-bisphosphate (presence of phosphatidylinositol 4,5-bisphosphate induces the oligomerization of ExoU, and oligomerization does not require ubiquitin) [Zhang 2018]
Inhibitors (-) in Pseudomonas aeruginosa: phospholipase A2 inhibitors may represent a novel mode of treatment for acute infection of Pseudomonas aeruginosa [Phillips 2003]; N-(4-amylcinnamoyl) anthranilic acid (i.e. 12-hydroperoxy-5Z,8Z,10E,14Zeicosatetraenoic acid) [Hurley 2006]; ONO-RS-082 [Hurley 2006]; DNA containing thymine glycol (i.e. MAFP, a specific PLA2 inhibitor) [Saliba 2005]; prostaglandin PGE2 [Saliba 2005]; prostaglandin PGI2 [Saliba 2005]; (9Z)-9-(hydroxyimino)-9H-fluorene-4-carboxamide (inhibition of phospholipase A2 activity of cytotoxin ExoU) [Lee 2007]; 1-(9H-fluoren-4-ylcarbonyl)piperidine (inhibition of phospholipase A2 activity of cytotoxin ExoU) [Lee 2007]; 9-oxo-9H-fluorene-3-carboxamide (inhibition of phospholipase A2 activity of cytotoxin ExoU) [Lee 2007]; 9H-carbazole-4-carboxamide (inhibition of phospholipase A2 activity of cytotoxin ExoU) [Lee 2007]; 9H-fluoren-4-ol (inhibition of phospholipase A2 activity of cytotoxin ExoU) [Lee 2007]; 9H-fluorene-4-carboxamide (inhibition of phospholipase A2 activity of cytotoxin ExoU) [Lee 2007]; biphenylene-1-carbonyl chloride (inhibition of phospholipase A2 activity of cytotoxin ExoU) [Lee 2007]; methyl 9H-fluorene-4-carboxylate (inhibition of phospholipase A2 activity of cytotoxin ExoU) [Lee 2007]; high-throughput inhibitor screening, overview [Lee 2007]; N,N-dimethyl-9H-fluorene-4-carboxamide (inhibition of phospholipase A2 activity of cytotoxin ExoU) [Lee 2007]; N-9H-fluoren-2-ylformamide (inhibition of phospholipase A2 activity of cytotoxin ExoU) [Lee 2007]; N-9H-fluoren-4-ylacetamide (inhibition of phospholipase A2 activity of cytotoxin ExoU) [Lee 2007]; N-phenyl-9H-fluorene-4-carboxamide (inhibition of phospholipase A2 activity of cytotoxin ExoU) [Lee 2007]; pseudolipasin A (a specific inhibitor for phospholipase A2 activity of cytotoxin ExoU) [Lee 2007]
Localisation in Pseudomonas aeruginosa: plasma membrane (ExoU localizes to the host cell plasma membrane in punctate fashion) [Phillips 2003]; cytosol [Hurley 2006]; membrane (localizes to the inner leaflet of the plasma membrane following injection into mammalian cells) [Zhang 2018]
Variants in Pseudomonas aeruginosa: A384G (complete loss of cytotoxicity) [Zhang 2018]; E464D (54% of wild-type cytotoxicity) [Zhang 2018]; I609N (mutant is relatively insensitive to activation by ubiquitin, but with excess ubiquitin it is synergistically activated by phosphatidylinositol 4,5-bisphosphate) [Zhang 2018]; K359N (77% of wild-type cytotoxicity) [Zhang 2018]; K395R (110% of wild-type cytotoxicity) [Zhang 2018]; combining inactive truncated ExoU proteins partially restores phospholipase activity and cytotoxicity [Zhang 2018]; N369D (110% of wild-type cytotoxicity) [Zhang 2018]; S142A (catalytically inactive) [Zhang 2018]; V423F (50% of wild-type cytotoxicity) [Zhang 2018]; V462F (37% of wild-type cytotoxicity) [Zhang 2018]
Subunits in Pseudomonas aeruginosa: monomer (1 * 75000, SDS-PAGE) [Zhang 2018]; upon injection in HeLa cells, ExoU self-associates and forms complexes. Presence of phosphatidylinositol 4,5-bisphosphate is required for oligomerization [Zhang 2018]
Molecular weight in Pseudomonas aeruginosa: 75000 Da (gel filtration and multiangle light scattering) [Zhang 2018]
pH optimum in Pseudomonas aeruginosa: 6-7 [Sato 2005]; 8 (assay at) [Hurley 2006]
pH range in Pseudomonas aeruginosa: 5.5-7.5 (pH 5.5: about 30% of maximal activity, pH 7.5: about 70% of maximal activity) [Sato 2005]
Temperature optimum in Pseudomonas aeruginosa: 24-30 °C [Sato 2005]
Temperature range in Pseudomonas aeruginosa: 12-37 °C (12°C: about 60% of maximal activity, 37°C: about 30% of maximal activity) [Sato 2005]
Cloning in Pseudomonas aeruginosa: expression in yeast [Sato 2004]; expression in Escherichia coli [Zhang 2018]
Names used in Pseudomonas aeruginosa: ExoU [Sato 2005, Phillips 2003, Sato 2004, Zhang 2018]; type III cytotoxin [Sato 2005]; cytosolic PLA2 [Hurley 2006]; cytotoxin ExoU [Hurley 2006, Saliba 2005, Lee 2007]; PLA2 [Hurley 2006, Lee 2007]; exoenzyme U [Lee 2007]; ExoU-specific PLA2 [Lee 2007]

Protein in Crotalus adamanteus: studied in [Hendrickson 1981, Kondo 1978a, Hanahan 1971, da Silva 2009]
Natural substrates and products in Crotalus adamanteus: phosphatidylcholine + H2O -> lysophosphatidylcholine + a fatty acid [Hendrickson 1981]; phospholipids + H2O -> ? [Hendrickson 1981]
Substrates and products in Crotalus adamanteus: 1,2-didecanoyl-sn-glycero-3-phosphocholine + H2O -> 1-decanoyl-sn-glycero-3-phosphocholine + decanoate [Hendrickson 1981]; phosphatidic acid + H2O -> 1-acylglycerophosphate + fatty acid [Hendrickson 1981, Hanahan 1971]; phosphatidylcholine + H2O -> 1-acylglycerophosphocholine + fatty acid [Hendrickson 1981, Kondo 1978a, Hanahan 1971]; phosphatidylglycerol + H2O -> 1-acylglycerol + fatty acid [Hendrickson 1981, Hanahan 1971]; 1-hexadecanoyl-2-(1-pyrenedecanoyl)-sn-glycero-3-phosphoglycerol + H2O -> ? (micellar substrate) [da Silva 2009]; the enzyme causes endema when applicated to the right footpad of male Swiss mice [da Silva 2009]
Metals and ions in Crotalus adamanteus: Ca2+ [Kondo 1978a, Hanahan 1971]; Cd2+ (can replace Ca2+, decreased activity) [Hanahan 1971]; Mg2+ (can replace Ca2+, decreased activity) [Hanahan 1971]; Mn2+ (can replace Ca2+ but enzyme shows decreased activity) [Hanahan 1971]
Activators (+) in Crotalus adamanteus: 3,5-Dibromosalicylate (enhanced enzyme penetration, activation above the normal cutoff pressure of PLA2) [Hendrickson 1981]; 3,5-diiodosalicylate (enhanced enzyme penetration, activation above the normal cutoff pressure of PLA2) [Hendrickson 1981]; Acetyl salicylate (enhanced enzyme penetration, activation above the normal cutoff pressure of PLA2) [Hendrickson 1981]; Dicetyl phosphate (enhanced enzyme penetration, activation above the normal cutoff pressure of PLA2) [Hendrickson 1981]; salicylic acid (enhanced enzyme penetration, activation above the normal cutoff pressure of PLA2) [Hendrickson 1981]
Inhibitors (-) in Crotalus adamanteus: 1,2-Didecanoin (inhibition below the normal cutoff pressure of PLA2) [Hendrickson 1981]; 3,5-Dibromosalicylate (inhibition below the normal cutoff pressure of PLA2) [Hendrickson 1981]; 3,5-diiodosalicylate (inhibition below the normal cutoff pressure of PLA2) [Hendrickson 1981]; Acetyl salicylate (inhibition below the normal cutoff pressure of PLA2) [Hendrickson 1981]; Dicetyl phosphate (inhibition below the normal cutoff pressure of PLA2) [Hendrickson 1981]; salicylic acid (inhibition below the normal cutoff pressure of PLA2) [Hendrickson 1981]; Al3+ (can replace Ca2+, decreased activity) [Hanahan 1971]; Ba2+ [Hanahan 1971]; Co2+ (can replace Ca2+, decreased activity) [Hanahan 1971]; Fe2+ [Hanahan 1971]; Zn2+ [Hanahan 1971]; 1,3,5-trihydroxybenzene (potent inhibition of enzymatic activity and endemic activity of PLA2, binding structure, overview) [da Silva 2009]; 1,3-dihydroxy benzene (potent inhibition of enzymatic activity and endemic activity of PLA2, binding structure, overview) [da Silva 2009]; 2,4,6-trihydroxy acetophenone (potent inhibition of enzymatic activity and endemic activity of PLA2, binding structure, overview) [da Silva 2009]; 2,4-dihydroxy acetophenone (binding structure, overview) [da Silva 2009]; 2,6-dihydroxy acetophenone (binding structure, overview) [da Silva 2009]; molecular modeling of the inhibition mechanism of polyhydroxylated phenols [da Silva 2009]
Ki in Crotalus adamanteus: 0.00000872 mM for 1,3-dihydroxy benzene (pH 8.0, 37°C) [da Silva 2009]; 0.00000874 mM for 2,4,6-trihydroxy acetophenone (pH 8.0, 37°C) [da Silva 2009]; 0.00000877 mM for 1,3,5-trihydroxybenzene (pH 8.0, 37°C) [da Silva 2009]; 0.00003 mM for 2,6-dihydroxy acetophenone (pH 8.0, 37°C) [da Silva 2009]; 0.000032 mM for 2,4-dihydroxy acetophenone (pH 8.0, 37°C) [da Silva 2009]
kcat in Crotalus adamanteus: 26.7 s-1 for phosphatidylcholine [Hanahan 1971]
Specific activity in Crotalus adamanteus: 12.6 µmol/min/mg (substrate: phosphatidylcholine) [Kondo 1978a]; 3150 µmol/min/mg (substrate: phosphatidylcholine) [Hanahan 1971]; 3250 µmol/min/mg (substrate: phosphatidylcholine) [Hanahan 1971]
Localisation in Crotalus adamanteus: extracellular [da Silva 2009]
Source tissue in Crotalus adamanteus: venom [Hendrickson 1981, Kondo 1978a, Hanahan 1971, da Silva 2009]
pH optimum in Crotalus adamanteus: 8 (assay at) [da Silva 2009]
Temperature optimum in Crotalus adamanteus: 37 °C (assay at) [da Silva 2009]
Storage in Crotalus adamanteus: 4°C, 1 mg PLA2 per ml [Hendrickson 1981]; 4°C, for months without loss of activity [Hanahan 1971]
Purification in Crotalus adamanteus: gel filtration, column chromatography [Hanahan 1971]; native enzyme by gel filtration and C18 reverse phase HPLC [da Silva 2009]

Protein in Caenorhabditis elegans: calcium-independent phospholipase A2 isoform, IPLA-1 [Morrison 2012]
Natural substrates and products in Caenorhabditis elegans: phosphatidylcholine + H2O -> 1-acylglycerophosphocholine + a carboxylate [Morrison 2012]
Substrates and products in Caenorhabditis elegans: 1,2-dipalmitoyl-sn-glycero-3-phosphorylcholine + H2O -> 1-palmitoyl-sn-glycero-3-phosphorylcholine + palmitic acid [Morrison 2012]; 1-palmitoyl-2-palmitoyl-sn-glycerophosphocholine + H2O -> 1-palmitoyl-sn-glycerophosphocholine + palmitate [Morrison 2012]
Metals and ions in Caenorhabditis elegans: activity is independent of Ca2+ [Morrison 2012]; Ca2+-independent phospholipase A2 isoform, no effect by Mg2+ on enzyme activity or stability [Morrison 2012]
Activators (+) in Caenorhabditis elegans: ADP (stimulation, presence promotes oligomerisation of enzyme) [Morrison 2012]; ATP (addition of ATP and ADP promote oligomerization of the isozyme, which probably underlies the stimulatory effect of nucleotides on its activity. ATP hydrolysis is not required to promote isozyme IPLA-1 lipase activity in vitro) [Morrison 2012]; ATP (stimulation, presence promotes oligomerisation of enzyme. The effect of ATP becomes saturated at a concentration of 1mM, ATP hydrolysis is not required) [Morrison 2012]; cardiolipin (highly activating) [Morrison 2012]; neither ADP or a non-hydrolyzable analogue of ATP, AMP-PNP stimulates isozyme IPLA-1 [Morrison 2012]; the enzyme binds directly to multiple acidic phospholipids [Morrison 2012]; phosphatidic acid (highly activating) [Morrison 2012]; phosphatidylglycerol (highly activating) [Morrison 2012]; phosphatidylserine (highly activating) [Morrison 2012]; Phospholipids (IPLA-1 binds directly to multiple acidic phospholipids, including phosphatidylserine, phosphatidylglycerol, cardiolipin, phosphatidic acid, and phosphorylated derivatives of phosphatidylinositol. Presence of phospholipids in mixed micelles stimualtes activiy compared to micelles consisting of palmitoyl-sn-glycerophosphocholine) [Morrison 2012]; phosphorylated phosphatidylinositol derivatives (highly activating) [Morrison 2012]
Inhibitors (-) in Caenorhabditis elegans: bromoenol lactone (strong inhibition) [Morrison 2012]; methyl arachidonyl-fluorophosphonate [Morrison 2012]
Specific activity in Caenorhabditis elegans: 0.847 µmol/min/mg (pH 7.5, 40°C) [Morrison 2012]; 0.847 µmol/min/mg (pH 7.5, 40°C, recombinant enzyme) [Morrison 2012]
Function in Caenorhabditis elegans: evolution (the enzyme harbors a consensus motif common to members of the GVIA-iPLA2 subfamily, the group VIA phospholipase A2 (GVIA-iPLA2) subfamily of enzymes functions independently of calcium within the cytoplasm of cells. The Caenorhabditis elegans genome encodes multiple putative GVIAiPLA2 isoforms) [Morrison 2012]; isozyme IPLA-1 harbor numerous ankyrin repeats [Morrison 2012]; physiological function (phospholipase A2 activity plays key roles in generating lipid second messengers and regulates membrane topology through the generation of asymmetric lysophospholipids. The Group VIA phospholipase A2 (GVIA-iPLA2) subfamily of enzymes is implicated in numerous cellular processes, including proliferation, apoptosis, and membrane transport steps. Role for acidic phospholipids in regulating GVIA-iPLA2 function. Membrane composition and the presence of nucleotides play key roles in recruiting and modulating the isozyme activity in cells) [Morrison 2012]
Localisation in Caenorhabditis elegans: cytoplasm [Morrison 2012]
Subunits in Caenorhabditis elegans: dimer (and tetramer, 2 * 87000, calculated) [Morrison 2012]; homotetramer (gel filtration, SDS-PAGE, and sequence calculation) [Morrison 2012]; presence of ATP increases the experimental masses of the enzyme complexes to 430 and 250 kDa, which correspond to homopentameric and homotrimeric complexes, respectively [Morrison 2012]; tetramer (and dimer, 4 * 87000, calculated. Tetrameric complexes semm to be less stable and to disasemble over time) [Morrison 2012]
Molecular weight in Caenorhabditis elegans: native isozyme IPLA-1 exhibits a Stokes radius of 6.2 nm similar to recombinant isozyme IPLA-1. Presence of ATP increases the experimental masses of the enzyme complexes to 430 and 250 kDa, which correspond to homopentameric and homotrimeric complexes, respectively [Morrison 2012]; 87000 Da (and dimer, 4 * 87000, calculated. Tetrameric complexes semm to be less stable and to disasemble over time) [Morrison 2012]; 87000 Da (and tetramer, 2 * 87000, calculated) [Morrison 2012]; 180000 Da (sedimentation velocity centrifugation) [Morrison 2012]; 190000 Da (and 350000, gel filtration) [Morrison 2012]; 350000 Da (and 190000, gel filtration) [Morrison 2012]
pH optimum in Caenorhabditis elegans: 7.5 (assay at) [Morrison 2012]
Temperature optimum in Caenorhabditis elegans: 40 °C (assay at) [Morrison 2012]
Cloning in Caenorhabditis elegans: isozyme IPLA-1, expression of GST-fusion enzyme in Escherichia coli strain Rosetta2 (DE3) [Morrison 2012]
Purification in Caenorhabditis elegans: recombinant GST-tagged isozyme IPLA-1 from Escherichia coli strain Rosetta2 (DE3) by glutathione affinity chromatography and gel filtration [Morrison 2012]
Names used in Caenorhabditis elegans: Ca2+-independent phospholipase A2 [Morrison 2012]; calcium-independent phospholipase A2 [Morrison 2012]; group VIA phospholipase A2 [Morrison 2012]; GVIA-iPLA2 [Morrison 2012]; IPLA-1 [Morrison 2012]; iPLA2 [Morrison 2012]

Protein in Naja atra: Taiwan cobra [Pan 1998]; studied in [Hu 2008, Chen 2009, Chen 2010]; P00598 (Taiwan cobra) [Chiou 2008]
Natural substrates and products in Naja atra: phospholipids + H2O -> ? (myotoxicity) [Pan 1998]; phospholipids + H2O -> ? (presynaptic neurotoxicity of neutral PLA2) [Pan 1998]; phospholipids + H2O -> ? (cardiac toxicity) [Pan 1998]; phospholipids + H2O -> ? (hemolytic activity of basic PLA2) [Pan 1998]; phospholipids + H2O -> ? (influence on platelet aggregation) [Pan 1998]; the enzyme in venom effectively inhibits A-type K+ currents in mice and cause alterations of channel gating characters, such as the shifts of steadystate activation and inactivation curves to hyperpolarization direction and changes of V1/2 and slope factor, the effects are independent of the enzymatic activity as phospholipase, overview [Hu 2008]; native and mutated PLA2s induce apoptotic death of U937 cells [Chiou 2008]
Substrates and products in Naja atra: 1,2-dipalmitoyl-phosphatidylcholine + H2O -> 1-palmitoyl-glycerophosphorylcholine + palmitic acid [Pan 1998]
Metals and ions in Naja atra: Ca2+ (does only slightly alter the effects of the enzyme on K+ currents, overview) [Hu 2008]; Ca2+ (required) [Chiou 2008]
Inhibitors (-) in Naja atra: 4-bromophenacyl bromide (enzymatic activity of bromophenacylated PLA2 is approximate 0.06% of that of PLA2) [Chen 2009]
Function in Naja atra: physiological function (PLA2 induces caspase-dependent death in human SK-N-SH cells. PLA2 treatment induces Fas and FasL protein expression, leads to activation of p38 MAPK, inactivation of ERK, reactive oxygen species generation and elevation in intracellular Ca2+ concentration. PLA2-induced cell death is, in part, elicited by upregulation of Fas and FasL, which is regulated by Ca2+- and reactive oxygen species-evoked p38 MAPK activation, and suggests that non-catalytic PLA2 plays a role for the signaling pathway) [Chen 2009]; physiological function (induces apoptotic death of human leukemia K562 cells in a concentration- and time-dependent manner. Degradation of procaspases, production of tBid, loss of mitochondrial membrane potential, Bcl-2 degradation, mitochondrial translocation of Bax, and cytochrome c release in PLA2-treated cells. PLA2 treatment increases Fas and FasL protein expression and activates p38 MAPK (mitogen-activated protein kinase) and JNK (c-Jun NH2-terminal kinase) in K562 cells. SB202190 pretreatment promotes the cytotoxic effect of PLA2 toward K562 cells in a time-dependent manner. SP600125 (JNK inhibitor) abolishes the cytotoxic effect of PLA2 and PLA2-induced autocrine Fas death pathway) [Chen 2010]
Localisation in Naja atra: secretory granule [Pan 1998]; extracellular (secereted enzyme in venom) [Hu 2008]; extracellular [Chiou 2008]
Source tissue in Naja atra: venom [Pan 1998, Hu 2008, Chiou 2008, Chen 2009, Chen 2010]
Variants in Naja atra: D97N (reduced activity of acidic secretory isoforms PLA2-1 and PLA2-2) [Pan 1998]; H47A (no activity of acidic secretory isoforms PLA2-1 and PLA2-2) [Pan 1998]; H47R (no activity of acidic secretory isoforms PLA2-1 and PLA2-2) [Pan 1998]; removal of N-terminal heptapeptide causes a complete loss of membrane-damaging activity, whilst the mutants with an extra Met before Asn1 or substituting Asn1 with Met still retain approximately 40.9% and 82.9% membrane-damaging activity of the native enzyme, respectively. Mutations on the N-terminal region do not greatly affect the Ca2+-binding ability but cause a precipitous drop in PLA2 activity. The gross conformation of the mutants is altered compared to the native enzyme, overview. The enzymatic activity of mutants M-PLA2, PLA2(N1M) and PLA2(DELTAN7) are approximately 3.6%, 5.3% and 0.6% of that of native PLA2 [Chiou 2008]; N1M (site-directed mutagenesis, the mutants with an extra Met before Asn1 or substituting Asn1 with Met still retain approximately 40.9% and 82.9% membrane-damaging activity of the native enzyme, respectively. Mutations on the N-terminal region do not greatly affect the Ca2+-binding ability but cause a precipitous drop in PLA2 activity. The gross conformation of the mutant is altered compared to the native enzyme, overview. The enzymatic activity of the mutant is approximately 5.3% of that of native PLA2) [Chiou 2008]
Subunits in Naja atra: analysis of the secondary structure of wild-type and N-terminal mutant enzymes, the structures are dominated by alpha-helical structure, overview [Chiou 2008]
Molecular weight in Naja atra: 13220 Da (PLA2-2, SDS-PAGE and mass spectrometry) [Pan 1998]; 13260 Da (PLA2-1, SDS-PAGE and mass spectrometry) [Pan 1998]
pH optimum in Naja atra: 7.9 (assay at) [Hu 2008]; 7.5 (assay at) [Chiou 2008]
Temperature optimum in Naja atra: 30 °C (assay at) [Chiou 2008]
Crystal structure in Naja atra: purified native enzyme, hanging drop vapour diffusion method, 8°C, X-ray diffraction structure determination and analysis at 2.2 A resolution, molecular replacement method [Hu 2008]
Cloning in Naja atra: into pQE-30 of Escherichia coli [Pan 1998]; DNA and amino acid sequence determination and analysis [Chiou 2008]
Purification in Naja atra: Ni-NTA affinity chromatography [Pan 1998]; native enzyme from venom by cation and anion exchange chromatography [Hu 2008]
Renaturation in Naja atra: native PLA2 is labeled with NTSB and then refolded according to the same procedure for refolding of mutated PLA2. The refolded PLA2 exhibited enzymatic activity and electrophoretic mobility indistinguishable from those of native PLA2 [Chiou 2008]
Names used in Naja atra: natratoxin [Hu 2008]; secreted phospholipase A2 [Hu 2008]; secreted phospholipaseA2 neurotoxin [Hu 2008]; sPLA2 [Hu 2008]; PLA2 [Chiou 2008, Chen 2009, Chen 2010]; phospholipase A2 [Chen 2009, Chen 2010]

Protein in Dasyatis pastinaca: studied in [Bacha 2011, Ben Bacha 2013]
Substrates and products in Dasyatis pastinaca: phosphatidylcholine + H2O -> 1-acylglycerophosphocholine + a carboxylate [Bacha 2011]; 1-stearoyl-2-oleoyl-sn-glycerol-3-phosphocholine + H2O -> 1-stearoyl-sn-glycero-3-phosphocholine + oleic acid (product: hydrolysis occurs only in sn2 position of phospholipids) [Ben Bacha 2013]; egg yolk + H2O -> ? [Ben Bacha 2013]
Metals and ions in Dasyatis pastinaca: Ca2+ (absolutely required, optimum concentration 8 mM) [Ben Bacha 2013]
Activators (+) in Dasyatis pastinaca: sodium deoxycholate (or sodium taurodeoxycholate, required, optimum concentration 6 mM) [Ben Bacha 2013]; sodium taurodeoxycholate (or sodium deoxycholate, required, optimum concentration 4 mM) [Ben Bacha 2013]
Inhibitors (-) in Dasyatis pastinaca: EDTA (10 mM, complete inhibition) [Ben Bacha 2013]; EGTA (10 mM, complete inhibition) [Ben Bacha 2013]
KM in Dasyatis pastinaca: 17 mM for phosphatidylcholine (at pH 8.5 and 40°C) [Bacha 2011]
kcat in Dasyatis pastinaca: 187 s-1 for phosphatidylcholine (at pH 8.5 and 40°C) [Bacha 2011]
Specific activity in Dasyatis pastinaca: 750 µmol/min/mg (purified enzyme, in the presence of 4 mM sodium taurodeoxycholate and 8 mM CaCl2 using phosphatidylcholine as substrate, at pH 8.0 and 40°C) [Bacha 2011]; 290 µmol/min/mg (pH 9.5, 45°C, presence of sodium deoxycholate and CaCl2) [Ben Bacha 2013]
Source tissue in Dasyatis pastinaca: pancreas [Bacha 2011]; intestine [Ben Bacha 2013]
Post-translational modification in Dasyatis pastinaca: no glycoprotein [Bacha 2011]; glycoprotein (small amount of N-glycosylation) [Ben Bacha 2013]
Subunits in Dasyatis pastinaca: monomer (1 * 14000, SDS-PAGE) [Bacha 2011, Ben Bacha 2013]
Molecular weight in Dasyatis pastinaca: 14000 Da (1 * 14000, SDS-PAGE) [Bacha 2011]; 14000 Da (PAGE) [Ben Bacha 2013]
pH optimum in Dasyatis pastinaca: 8.5 [Bacha 2011]; 9.5 [Ben Bacha 2013]
Temperature optimum in Dasyatis pastinaca: 40 °C [Bacha 2011]; 45 °C [Ben Bacha 2013]
pH stability in Dasyatis pastinaca: 2 (maintains more than 70% of activity after incubation at pH 2) [Ben Bacha 2013]
Thermal stability in Dasyatis pastinaca: 70 °C (20 min, 80% residual activity) [Ben Bacha 2013]
Storage in Dasyatis pastinaca: -20°C, 120 days, 95% residual activity [Ben Bacha 2013]; 4°C, 120 days, 85% residual activity [Ben Bacha 2013]
Organic solvents in Dasyatis pastinaca: 2-propanol (97% and 93% residual activity after 1 h and 2 h, respectively, at 50% (v/v)) [Bacha 2011]; Acetone (95% and 92% residual activity after 1 h and 2 h, respectively, at 50% (v/v)) [Bacha 2011]; acetonitrile (105% activity at 50% (v/v) after 1 h and 2 h incubation) [Bacha 2011]; Ethanol (116% and 100% residual activity after 1 h and 2 h, respectively, at 50% (v/v)) [Bacha 2011]; Methanol (98% and 95% residual activity after 1 h and 2 h, respectively, at 50% (v/v)) [Bacha 2011]; 2-propanol (50%, 97% of initial activity) [Ben Bacha 2013]; Acetone (50%, no changes in activity) [Ben Bacha 2013]; acetonitrile (50%, 15% increase in activity) [Ben Bacha 2013]; Ethanol (50%, 23% increase in activity) [Ben Bacha 2013]; Methanol (50%, no changes in activity) [Ben Bacha 2013]
Purification in Dasyatis pastinaca: ammonium sulfate precipitation, ethanol fractionation, Mono-S Sepharose column chromatography, Sephadex G-50 gel filtration, RP-HPLC C-8 column chromatography, and Mono-Q column chromatography [Bacha 2011]
Application in Dasyatis pastinaca: food industry (PLA2 stability in the presence of organic solvents, as well as in acidic and alkaline pH and at high temperature makes it a good candidate for its application in food industry) [Bacha 2011]
Names used in Dasyatis pastinaca: pancreatic-type PLA2 [Bacha 2011]; PLA2 [Bacha 2011]; sPLA2-IB [Bacha 2011]

Protein in Trypanosoma congolense: studied in [Nok 1993]
Natural substrates and products in Trypanosoma congolense: phospholipids + H2O -> ? (hemolytic activity of basic PLA2) [Nok 1993]; phospholipids + H2O -> ? (influence on platelet aggregation) [Nok 1993]
Substrates and products in Trypanosoma congolense: 1,2-dimyristoyl-sn-phosphatidylcholine + H2O -> 1-myristoyl-phosphorylcholine + myristic acid [Nok 1993]; 1,2-dimyristoyl-sn-phosphatidylinositol + H2O -> 1-myristoyl-sn-phosphatidylinositol + myristic acid [Nok 1993]; 1,2-dimyristoyl-sn-phosphatidylserine + H2O -> 1-myristoyl-sn-phosphatidylserine + myristic acid [Nok 1993]; 1,2-dioleoyl-sn-phosphatidylcholine + H2O -> 1-oleoyl-sn-phosphatidylcholine + oleate [Nok 1993]; 1,2-dioleoyl-sn-phosphatidylethanolamine + H2O -> 1-oleoyl-sn-phosphatidylethanolamine + oleic acid [Nok 1993]; 1,2-dipalmitoyl-phosphatidylcholine + H2O -> 1-palmitoyl-glycerophosphorylcholine + palmitic acid [Nok 1993]; 1,2-dipalmitoyl-phosphatidylethanolamine + H2O -> 1-palmitoyl-phosphatidylethanolamine + palmitic acid [Nok 1993]; 1,2-dipalmitoyl-sn-phosphatidylserine + H2O -> 1-palmitoyl-sn-phosphatidylserine + palmitic acid [Nok 1993]; 1-palmitoyl-2-{6-[(7-nitro-2-1,3-benzoxadiazol-4-yl)amino]hexanoyl}-sn-glycero-3-phosphocholine + H2O -> 1-palmitoyl-sn-glycero-3-phosphocholine + 6-[(7-nitro-2,1,3-benzoxadiazol-4-yl)amino]hexanoic acid [Nok 1993]; dimyristoyl phosphatidylcholine + H2O -> 1-myristoyl-sn-glycerophosphocholine + myristic acid [Nok 1993]; dimyristoyl phosphatidylinositol + H2O -> 1-myristoyl-sn-glycerophosphoinositol + myristic acid [Nok 1993]; dimyristoyl phosphatidylserinel + H2O -> 1-myristoyl-sn-glycerophosphoserine + myristic acid [Nok 1993]; dioleolyl-sn- phosphatidylcholine + H2O -> 1-oleolyl-sn-glycerophosphocholine + oleic acid [Nok 1993]; dioleolyl-sn- phosphatidylethanolamine + H2O -> 1-oleolyl-sn-glycerophosphoethanolamine + oleic acid [Nok 1993]; dipalmitoyl- phosphatidylcholine + H2O -> 1-palmitoyl-sn-glycerophosphocholine + palmitic acid [Nok 1993]; dipalmitoyl- phosphatidylethanolamine + H2O -> 1-palmitoyl-sn-glycerophosphoethanolamine + palmitic acid [Nok 1993]
Metals and ions in Trypanosoma congolense: Ca2+ [Nok 1993]; Zn2+ [Nok 1993]
Inhibitors (-) in Trypanosoma congolense: EDTA [Nok 1993]; p-hydroxymercuribenzoate [Nok 1993]; tributyltin oxide [Nok 1993]
KM in Trypanosoma congolense: 1.85 mM for dimyristoyl-sn-phosphatidylcholine [Nok 1993]; 2.12 mM for dioleolyl-sn-phosphatidylcholine [Nok 1993]; 3.65 mM for dimyristoyl-sn-phosphatidylserine [Nok 1993]; 4.6 mM for dioleolyl-sn-phosphatidylethanolamine [Nok 1993]; 56 mM for dipalmitoyl-sn-phosphatidylserine [Nok 1993]; 58 mM for dimyristoyl-sn-phosphatidylinositol [Nok 1993]; 86 mM for dipalmitoyl-phosphatidylcholine [Nok 1993]; 98 mM for dipalmitoyl-phosphatidylethanolamine [Nok 1993]
Subunits in Trypanosoma congolense: dimer (1 * 16500 + 1 * 18000, SDS-PAGE) [Nok 1993]
Molecular weight in Trypanosoma congolense: 16500 Da (1 * 16500 + 1 * 18000, SDS-PAGE) [Nok 1993]; 18000 Da (1 * 16500 + 1 * 18000, SDS-PAGE) [Nok 1993]; 34500 Da (dimer with a 16500 and a 18000 subunit, SDS-PAGE) [Nok 1993]
pH optimum in Trypanosoma congolense: 6.5-6.8 [Nok 1993]
Temperature optimum in Trypanosoma congolense: 35 °C [Nok 1993]
Thermal stability in Trypanosoma congolense: 50 °C (enzyme retains 70% of activity after 10 min incubation at 50°C, inactivation above 50°C) [Nok 1993]
Storage in Trypanosoma congolense: 4°C, high stability even at low concentrations, i.e. 50 mg,in 20 mM phosphate buffer pH 6.8 containing 2 mM of 2-mercaptoethanol [Nok 1993]
Purification in Trypanosoma congolense: ion exchange chromatography [Nok 1993]

References:
[Pan 1998] Pan, F.M.; Chao, S.C.; Wu, S.H.; Chang, W.C.; Chiou, S.H. Characterization of phospholipase A2 (PLA2) from Taiwan Cobra: Isoenzymes and their site-directed mutants (1998), Biochem. Biophys. Res. Commun., 250, 154-160.
[Nok 1993] Nok, A.J.; Esievo, K.A.N.; Ibrahim, S.; Ukoha, A.I.; Ikediobi, C.O. Phospholipase A2 from Trypanosoma congolense: characterization and haematological properties (1993), Cell Biochem. Funct., 11, 125-130.
[Hendrickson 1981] Hendrickson, H.S.; Trygstad, W.M.; Loftness, T.L.; Sailer, S.L. Phospholipase A2 activity on mixed lipid monolayers: Activation of phospholipase A2 from porcine pancreas and Crotalus adamanteus by anionic and neutral amphophiles (1981), Arch. Biochem. Biophys., 212, 508-514.
[Kondo 1978a] Kondo, K.; Toda, H.; Narita, K. Characterisation of phospholipase A activity of b 1-Bungarotoxin from Bungarus multicinctus venom (1978), J. Biochem., 84, 1291-1300.
[Hanahan 1971] Hanahan, D.J. Phospholipases (1971), The Enzymes, 3rd Ed. (Boyer, P. D. , ed. ), 5, 71-85.
[Sato 2005] Sato, H.; Feix, J.B.; Hillard, C.J.; Frank, D.W. Characterization of phospholipase activity of the Pseudomonas aeruginosa type III cytotoxin, ExoU (2005), J. Bacteriol., 187, 1192-1195.
[Phillips 2003] Phillips, R.M.; Six, D.A.; Dennis, E.A.; Ghosh, P. In vivo phospholipase activity of the Pseudomonas aeruginosa cytotoxin ExoU and protection of mammalian cells with phospholipase A2 inhibitors (2003), J. Biol. Chem., 278, 41326-41332.
[Sato 2004] Sato, H.; Frank, D.W. ExoU is a potent intracellular phospholipase (2004), Mol. Microbiol., 53, 1279-1290.
[Hurley 2006] Hurley, B.P.; Williams, N.L.; McCormick, B.A. Involvement of phospholipase A2 in Pseudomonas aeruginosa-mediated PMN transepithelial migration (2006), Am. J. Physiol. Lung Cell Mol. Physiol., 290, 703-709.
[Saliba 2005] Saliba, A.M.; Nascimento, D.O.; Silva, M.C.A.; Assis, M.C.; Gayer, C.R.M.; Raymond, B.; Coelho, M.G.P.; Marques, E.A.; Touqui, L.; Albano, R.M.; Lopes, U.G.; Paiva, D.D.; Bozza, P.T.; Plotkowski, M.C. Eicosanoid-mediated proinflammatory activity of Pseudomonas aeruginosa ExoU (2005), Cell. Microbiol., 7, 1811-1822.
[Lee 2007] Lee, V.T.; Pukatzki, S.; Sato, H.; Kikawada, E.; Kazimirova, A.A.; Huang, J.; Li, X.; Arm, J.P.; Frank, D.W.; Lory, S. Pseudolipasin A is a specific inhibitor for phospholipase A2 activity of Pseudomonas aeruginosa cytotoxin ExoU (2007), Infect. Immun., 75, 1089-1098.
[da Silva 2009] da Silva, S.L.; Calgarotto, A.K.; Maso, V.; Damico, D.C.; Baldasso, P.; Veber, C.L.; Villar, J.A.; Oliveira, A.R.; Comar, M.; Oliveira, K.M.; Marangoni, S. Molecular modeling and inhibition of phospholipase A2 by polyhydroxy phenolic compounds (2009), Eur. J. Med. Chem., 44, 312-321.
[Hu 2008] Hu, P.; Sun, L.; Zhu, Z.Q.; Hou, X.W.; Wang, S.; Yu, S.S.; Wang, H.L.; Zhang, P.; Wang, M.; Niu, L.W.; Teng, M.K.; Ruan, D.Y. Crystal structure of Natratoxin, a novel snake secreted phospholipaseA2 neurotoxin from Naja atra venom inhibiting A-type K+ currents (2008), Proteins, 72, 673-683.
[Chiou 2008] Chiou, Y.; Cheng, Y.; Kao, P.; Wang, J.; Chang, L. Mutations on the N-terminal region abolish differentially the enzymatic activity, membrane-damaging activity and cytotoxicity of Taiwan cobra phospholipase A2 (2008), Toxicon, 51, 270-279.
[Chen 2009] Chen, K.C.; Kao, P.H.; Lin, S.R.; Chang, L.S. Upregulation of Fas and FasL in Taiwan cobra phospholipase A2-treated human neuroblastoma SK-N-SH cells through ROS- and Ca2+-mediated p38 MAPK activation (2009), J. Cell. Biochem., 106, 93-102.
[Chen 2010] Chen, K.C.; Liu, W.H.; Chang, L.S. Taiwan cobra phospholipase A2-elicited JNK activation is responsible for autocrine fas-mediated cell death and modulating Bcl-2 and Bax protein expression in human leukemia K562 cells (2010), J. Cell. Biochem., 109, 245-254.
[Bacha 2011] Bacha, A.B.; Karray, A.; Bouchaala, E.; Gargouri, Y.; Ali, Y.B. Purification and biochemical characterization of pancreatic phospholipase A2 from the common stingray Dasyatis pastinaca (2011), Lipids Health Dis., 10, 32.
[Ben Bacha 2013] Ben Bacha, A.; Daihan, S.K.; Moubayed, N.M.; Mejdoub, H. Purification and characterization of a phospholipase A2-IIA from common stingray (Dasyatis pastinaca) intestine (2013), Indian J. Biochem. Biophys., 50, 186-195.
[Morrison 2012] Morrison, K.; Witte, K.; Mayers, J.R.; Schuh, A.L.; Audhya, A. Roles of acidic phospholipids and nucleotides in regulating membrane binding and activity of a calcium-independent phospholipase A2 isoform (2012), J. Biol. Chem., 287, 38824-38834.
[Zhang 2018] Zhang, A.; Veesenmeyer, J.L.; Hauser, A.R. Phosphatidylinositol 4,5-bisphosphate-dependent oligomerization of the Pseudomonas aeruginosa cytotoxin ExoU (2018), Infect. Immun., 86, e00402 .